3,7-bis(2-carboxyethyl)-2,8,13,18-tetramethyl-12,17-divinylbilin-1,19(21H,24H)-dione (cpd35727) in ModelSEED biochemistry

formula C33H33N4O6, charge -1, mass 580.639; SMILES C=CC1=C(C)/C(=C/C2=C(C=C)C(C)C(=O)N2)[NH+]=C1/C=c1\[nH]/c(=C\C2=NC(=O)C(C)=C2CCC(=O)[O-])c(CCC(=O)[O-])c1C; InChIKey XGNGXVWCKBFXIY-BKWOBGJNSA-M

Synonyms: biliverdin delta; biliverdin-IX delta; biliverdin-IX-delta

MetaCyc CPD-19714; ChEBI 136510

Formed in:
- 3 O2 + Heme + 2 H+ + 3 Donor-H2 <=> 3 H2O + CO + Fe+2 + 3 Acceptor + 3,7-bis(2-carboxyethyl)-2,8,13,18-tetramethyl-12,17-divinylbilin-1,19(21H,24H)-dione (rxn45227)
- 3 O2 + Heme + 10 H+ + 3 Donor-H2 <=> 3 H2O + CO + Fe+2 + 3 Sulfur-Acceptors + 3,7-bis(2-carboxyethyl)-2,8,13,18-tetramethyl-12,17-divinylbilin-1,19(21H,24H)-dione (rxn53284)